capsanthin and capsorubin biosynthesis (MetaCyc pathway)

6 reactions in ModelSEED biochemistry, ordered through shared intermediates.

1. NADH + O2 + H+ + Antheraxanthin => H2O + NAD + Violaxanthin
  zeaxanthin,NADH:oxygen oxidoreductase, rxn04756; EC 1.14.13.90
2. Violaxanthin <=> Capsorubin
  violaxanthin-capsorubin isomerase (ketone-forming), rxn05068; EC 5.3.99.8
3. NADPH + O2 + H+ + Antheraxanthin => H2O + NADP + Violaxanthin
  zeaxanthin,NAD(P)H:oxygen oxidoreductase, rxn04979; EC 1.14.13.90
4. Antheraxanthin <=> Capsanthin
  antheraxanthin-capsanthin isomerase (ketone-forming), rxn05069; EC 5.3.99.8
5. O2 + H+ + Antheraxanthin + NADH-P-OR-NOP <=> H2O + Violaxanthin + NAD-P-OR-NOP
  antheraxanthin epoxidase, rxn24544; EC 1.14.13.90
6. O2 + 2 H+ + Antheraxanthin + 2 Reduced-ferredoxins <=> H2O + Violaxanthin + 2 Oxidized-ferredoxins
  zeaxanthin,NAD(P)H:oxygen oxidoreductase, rxn45533

Classes: C40 Carotenoid Biosynthesis; Tetraterpenoid Biosynthesis; Carotenoid Biosynthesis; Terpenoid Biosynthesis; Secondary Metabolite Biosynthesis